Data on one enzyme class from the literature (BRENDA)

Zhang, X.; Carter, M.; Vetting, M.; Francisco, B.; Zhao, S.; Al-Obaidi, N.; Solbiati, J.; Thiaville, J.; Crecy-Lagard, V.; Jacobson, M.; Almo, S.; Gerlt, J. Assignment of function to a domain of unknown function DUF1537 is a new kinase family in catabolic pathways for acid sugars (2016), Proc. Natl. Acad. Sci. USA, 113, E4161-E4169 .
Organisms: Cupriavidus necator, Cupriavidus necator DSM 428, Salmonella enterica subsp. enterica serovar Typhimurium, Salmonella enterica subsp. enterica serovar Typhimurium ATCC 700720
Substrates and products: ATP + 4-hydroxy-L-threonine -> ADP + 4-phospho-L-threonine [Salmonella enterica subsp. enterica serovar Typhimurium, Cupriavidus necator, Salmonella enterica subsp. enterica serovar Typhimurium ATCC 700720, Cupriavidus necator DSM 428]; ATP + D-threonate -> ADP + 4-phospho-D-threonate [Salmonella enterica subsp. enterica serovar Typhimurium, Cupriavidus necator, Salmonella enterica subsp. enterica serovar Typhimurium ATCC 700720, Cupriavidus necator DSM 428]
KM: 0.12 mM for D-threonate (pH 8.0, 25°C) [Cupriavidus necator]; 0.29 mM for D-threonate (pH 8.0, 25°C) [Salmonella enterica subsp. enterica serovar Typhimurium]; 3.8 mM for 4-hydroxy-L-threonine (pH 8.0, 25°C) [Salmonella enterica subsp. enterica serovar Typhimurium]; 86 mM for 4-hydroxy-L-threonine (pH 8.0, 25°C) [Cupriavidus necator]
kcat: 4 s-1 for 4-hydroxy-L-threonine (pH 8.0, 25°C) [Salmonella enterica subsp. enterica serovar Typhimurium]; 22 s-1 for D-threonate (pH 8.0, 25°C) [Salmonella enterica subsp. enterica serovar Typhimurium]; 27 s-1 for 4-hydroxy-L-threonine (pH 8.0, 25°C) [Cupriavidus necator]; 45 s-1 for D-threonate (pH 8.0, 25°C) [Cupriavidus necator]
kcat/KM: 0.31 mM-1 s-1 for 4-hydroxy-L-threonine (pH 8.0, 25°C) [Cupriavidus necator]; 1.1 mM-1 s-1 for 4-hydroxy-L-threonine (pH 8.0, 25°C) [Salmonella enterica subsp. enterica serovar Typhimurium]; 75 mM-1 s-1 for D-threonate (pH 8.0, 25°C) [Salmonella enterica subsp. enterica serovar Typhimurium]; 380 mM-1 s-1 for D-threonate (pH 8.0, 25°C) [Cupriavidus necator]
Function: physiological function (a gene deletion strain is unable to use D-threonate as a carbon source) [Salmonella enterica subsp. enterica serovar Typhimurium, Cupriavidus necator]

Enzyme: EC 2.7.1.219: D-threonate 4-kinase.
MetaCyc pathways: D-threonate degradation
Zhang 2016, Protein: dtnK (Q0K4F6) (member of the DUF1537 family, participates in catabolic pathways for four-carbon acid sugars) [Cupriavidus necator, Cupriavidus necator DSM 428]; dtnK (Q8ZRS5) (member of the DUF1537 family, participates in catabolic pathways for four-carbon acid sugars) [Salmonella enterica subsp. enterica serovar Typhimurium, Salmonella enterica subsp. enterica serovar Typhimurium ATCC 700720]
Zhang 2016, Names used: D-threonate kinase [Salmonella enterica subsp. enterica serovar Typhimurium, Cupriavidus necator]; dtnK [Salmonella enterica subsp. enterica serovar Typhimurium, Cupriavidus necator]